# CNPY2
Organism: Homo sapiens
Identifier: Q9Y2B0
Protein name: Protein canopy homolog 2

Regulation collected from pathway and interaction resources:
- AR (Androgen receptor) regulates transcription of CNPY2 [HTRIdb; PMID 20610535]
- STAT6 (Signal transducer and activator of transcription 6) regulates transcription of CNPY2 [PAZAR; PMID 21828071]
- Binding partners, no direction known: MYLIP [HINT, HPRD, Lit-BM-17; PMID 12826659, 29707137]

Intercellular roles and location: intracellular